Organism: Clostridium nexile DSM 1787
Source: RegPrecise 3
Regulator type: RNA regulatory element
Size: 1 genes in 1 operons
Method: comparative genomics reconstruction; positions are relative to the first gene's start codon

Regulated operons:
Operon ribU
  Element: GGATTCTTCGGGGCA... at -239 (score 113.4)
  ribU (CLONEX_02849): Substrate-specific component RibU of riboflavin ECF transporter

Regulon: FMN regulon
Biological process: Riboflavin biosynthesis
Effector: Flavin mononucleotide
Regulator family: RF00050
Regulog: FMN - Clostridia-3
